Class: G protein-coupled receptor

Ligands:
- Endogenous: synaptamide (agonist; human; PMID 36982411)

Target: ADGRF1
Family: Adhesion Class GPCRs
Genes: human ADGRF1; mouse Adgrf1; rat Adgrf1